Pathway figure: Pathogenic or Therapeutic: The Mediating Role of Gut Microbiota in Non-Communicable Diseases
Paper: Pathogenic or Therapeutic: The Mediating Role of Gut Microbiota in Non-Communicable Diseases. Fan Bu, et al. Front Cell Infect Microbiol. 2022;12:906349. PMC9301375, F2

Caption: There are multiple pathways of communication between gut microbes and human organs.TMAO is generated via a metaorganismal pathway that begins with gut microbial conversion of dietary phosphatidyl choline into trimethylamine, followed by host liver oxidation to TMAO by flavin monooxygenases. Gut-liver axis, linking liver metabolism and gut microbiota, played an important role in the mechanisms of liver disease. Translocated LPS enters the liver through the hepatic portal vein and causes damage to liver function. Changes in the gut microbiota can affect the function of the central nervous system through multiple signaling pathways, including the hypothalamus-pituitary-adrenal axis, immune regulation, serotonin metabolism, and production of neuroactive compounds.
